# Nucleoside diphosphate kinase A (gene NME1, UniProt P15531, HMDBP00109, locus 17q21.3); also called GAAD, Granzyme A-activated DNase, Metastasis inhibition factor nm23, NDK A, NDP kinase A, Tumor metastatic process-associated protein, nm23-H1

Organism: Homo sapiens
EC: 2.7.4.6, 2.7.4.18, 2.7.13.3, 2.7.11.1, 3.1.11.-, 3.1.24.-
Location: Nucleus; Cytoplasm
General function: Involved in nucleoside diphosphate kinase activity
Specific function: Major role in the synthesis of nucleoside triphosphates other than ATP. Possesses nucleoside-diphosphate kinase, serine/threonine-specific protein kinase, geranyl and farnesyl pyrophosphate kinase, histidine protein kinase and 3'-5' exonuclease activities. Involved in cell proliferation, differentiation and development, signal transduction, G protein-coupled receptor endocytosis, and gene expression. Required for neural development including neural patterning and cell fate determination.
Domains: NDK (PF00334)

## Reactions
Adenosine triphosphate + nucleoside diphosphate = ADP+nucleoside triphosphate (experimental data)
reaction R00124 (experimental data)
reaction R00156 (experimental data)
reaction R00330 (experimental data)
reaction R00570 (experimental data)
reaction R00722 (experimental data)
reaction R01137 (experimental data)
reaction R01857 (experimental data)
reaction R02093 (experimental data)
reaction R02326 (experimental data)
reaction R02331 (experimental data)
reaction R03530 (experimental data)

## Pathways
Adefovir Dipivoxil Metabolism Pathway (SMP00629); Gemcitabine Action Pathway (SMP00446); Gemcitabine Metabolism Pathway (SMP00603); Lamivudine Metabolism Pathway (SMP00649); Purine metabolism (map00230); Pyrimidine metabolism (map00240); Tenofovir Metabolism Pathway (SMP00630)

## Associated metabolites
Magnesium; Cytidine triphosphate; Inosine triphosphate; Uridine triphosphate; Uridine 5'-diphosphate; Adenosine triphosphate; dCTP; Deoxyuridine triphosphate; Guanosine diphosphate; dCDP; Guanosine triphosphate; dTDP; ADP; Thymidine 5'-triphosphate; dGTP; dADP; Deoxyadenosine triphosphate; CDP; IDP; dIDP; 2'-Deoxyinosine triphosphate; Selenocysteine (PMID 17139284, 17016423, 10592235); dGDP; dUDP

## Gene Ontology
Biological process: cell differentiation; regulation of apoptotic process; negative regulation of cell proliferation; nervous system development; endocytosis; positive regulation of epithelial cell proliferation; positive regulation of DNA binding; nucleobase-containing small molecule interconversion; CTP biosynthetic process; GTP biosynthetic process; UTP biosynthetic process
Cellular component: cytosol; nucleus
Function: binding; catalytic activity; phosphotransferase activity, phosphate group as acceptor; transferase activity; transferase activity, transferring phosphorus-containing groups; nucleoside binding; purine nucleoside binding; adenyl nucleotide binding; adenyl ribonucleotide binding; atp binding; nucleoside diphosphate kinase activity
Molecular function: magnesium ion binding; ATP binding; GTP binding; nucleoside diphosphate kinase activity; deoxyribonuclease activity
Process: metabolic process; nitrogen compound metabolic process; cellular nitrogen compound metabolic process; nucleobase, nucleoside, nucleotide and nucleic acid metabolic process; nucleobase, nucleoside and nucleotide metabolic process; nucleoside phosphate metabolic process; nucleotide metabolic process; pyrimidine nucleotide metabolic process; pyrimidine nucleotide biosynthetic process; ctp biosynthetic process; pyrimidine nucleoside triphosphate biosynthetic process; pyrimidine ribonucleoside triphosphate biosynthetic process; utp biosynthetic process; purine nucleotide metabolic process; purine nucleotide biosynthetic process; purine nucleoside triphosphate biosynthetic process; purine ribonucleoside triphosphate biosynthetic process; gtp biosynthetic process

## References
PMID 14702039, PMID 15489334, PMID 19608861, PMID 18669648, PMID 19690332, PMID 19413330, PMID 16625196, PMID 2509941, PMID 1851158, PMID 7916650, PMID 8270257, PMID 12601555, PMID 2056128, PMID 8810265, PMID 10512675, PMID 12628186, PMID 16442775, PMID 18781797, PMID 17906697, PMID 11835509, PMID 12972261, PMID 8047138